immunoglobulin-like domain-containing receptor 1
KEGG ortholog K25781
Symbol: ILDR1

Diseases
- Deafness, autosomal recessive (H00605)

Functional classification
- KEGG Orthology (KO) > Brite Hierarchies > Protein families: genetic information processing > Spliceosome
- Spliceosome > Other splicing related proteins > Spliceosome associated proteins (SAPs) > SR-related proteins

Genes in model organisms
- Homo sapiens (human): ILDR1
- Mus musculus (house mouse): Ildr1
- Rattus norvegicus (rat): Ildr1
- Danio rerio (zebrafish): ildr1a, ildr1b

Cross-references
- GO: 0070506

References
- Hauge H et al. Characterization of a novel immunoglobulin-like domain containing receptor. Biochem Biophys Res Commun 323:970-8 (2004) doi:10.1016/j.bbrc.2004.08.188
